The molecular interactions and signaling pathways involved in the association between TSC and renal fibrosis and CKD development (by Figdraw)
The role and mechanism of TSC in kidney diseases: a literature review. Qiulin Luo, et al. BMC Nephrol. 2025;26(NA). PMC12210502, F4

Schematic illustration of the molecular interactions and signaling pathways involved in the association between TSC and renal fibrosis and CKD development (by Figdraw). Overexpression of TRIM6 leads to increased ubiquitination levels of TSC1 and TSC2, thereby promoting activation of the mTORC1 pathway and exacerbating renal fibrosis. Additionally, TSC1-related mTORC1 signaling mediates the progression of renal interstitial fibrosis by regulating glycolysis in RTE cells. Notably, in an in vitro model of TGF-β-induced renal fibrosis, exosomes derived from mesenchymal stem cells (MSC) carrying anti-let−7i−5p activate the TSC1/mTOR signaling pathway, thereby alleviating renal fibrosis. Furthermore, in a UUO-induced renal fibrosis model, TSC1 serves as the binding target for the anti-let−7i−5p exosomes. TSC1 significantly impacts the progression of renal fibrosis by regulating the mTORC1 pathway, and targeting this pathway may offer a novel therapeutic strategy for renal fibrosis. TRIM6: Tripartite Motif Containing 6; TSC1/TSC2: Tuberous sclerosis complex 1/2; mTORC1: Mechanistic target of rapamycin complex 1; RET: Proximal tubular epithelial; TGF-β: Transforming Growth Factor β; UUO: unilateral ureteral obstruction; CKD: Chronic kidney disease; TSC1&2 Ub: TSC1&2 Ubiquitination

Candidate Homo sapiens genes, from OCR of the figure and alias matching: MSC, TSC1, TRIM6, TSC2, MTOR, MLST8, DEPTOR
